Nucleoside 5'-phosphate (cpd00821) in ModelSEED biochemistry

formula C5H8O7PR, charge -2, mass 213.0; SMILES *[C@@H]1O[C@H](COP(=O)([O-])[O-])[C@@H](O)[C@H]1O

KEGG C01117

Formed in:
- H2O + 3',5'-Cyclic nucleotide <=> H+ + Nucleoside 5'-phosphate (rxn02334, EC 3.1.4.17)
- H2O + NDP <=> Phosphate + 2 H+ + Nucleoside 5'-phosphate (rxn40239)
- 2 H2O + NTP <=> 2 Phosphate + 3 H+ + Nucleoside 5'-phosphate (rxn40240)
Consumed in:
- Nucleoside 5'-phosphate + Deoxynucleoside <=> Deoxynucleoside 5'-phosphate + Nucleoside (rxn02101, EC 2.7.1.77)
- ATP + Nucleoside 5'-phosphate <=> AMP + H+ + 5'-Phosphonucleoside 3'-diphosphate (rxn02333, EC 2.7.6.4)
- Nucleoside 5'-phosphate + 2-Deoxy-D-ribosyl-base <=> Deoxynucleoside 5'-phosphate + Nucleoside (rxn14373)